IGLL1: pathway-derived functional interactions
Reactome functional interaction network. Organism: Homo sapiens.

IGLL1 is functionally linked, without direction, to [same complex, shared input] IGHM, IGHV, IGHV1-2, IGHV1-46, IGHV1-69, IGHV2-5, IGHV2-70, IGHV3-11, IGHV3-13, IGHV3-23, IGHV3-30, IGHV3-33, IGHV3-48, IGHV3-53, IGHV3-7, IGHV3-9, IGHV4-34, IGHV4-39, IGHV4-59, IGHV7-81.
IGLL1 is functionally linked, without direction, to [same complex] VPREB1, VPREB3.